RPL8A (SGD:S000001025)
Organism: Saccharomyces cerevisiae S288C
Type: Gene Ontology causal activity model

Annotated activities:
- RPL8A acts in maturation of LSU-rRNA [mutant phenotype: PMID 22893726]
- RPL8A acts in cytoplasmic translation [curator inference: PMID 11983894]
- RPL8A has structural constituent of ribosome [curator inference: PMID 11983894]
Other statements:
- RPL8A (part of cytosolic large ribosomal subunit) [direct assay: PMID 11983894]